# CD48
Organism: Homo sapiens
Identifier: P09326
Protein name: CD48 antigen

Regulation collected from pathway and interaction resources:
1. CD244 (Natural killer cell receptor 2B4) acts on CD48 [Baccin2019, CellCall, Cellinker, HPRD, IntAct, SPIKE, connectomeDB2020; PMID 21576698, 26794910, 11163399, 9834056, 15153464, 16002700, 18296487, 26697006]
2. CD2 (T-cell surface antigen CD2) acts on CD48 [Baccin2019, HPRD, SPIKE, connectomeDB2020; PMID 26794910, 12356317, 16189514]
3. LCK (Tyrosine-protein kinase Lck) acts on CD48 [HPRD, PhosphoPoint, SPIKE; PMID 12007789, 8104794, 16189514]
4. FYN (Tyrosine-protein kinase Fyn) acts on CD48 [HPRD, PhosphoPoint, SPIKE; PMID 8104794, 16713569]
5. IL18 (Interleukin-18) acts on CD48 [CellTalkDB, EMBRACE, Fantom5, STRING, iTALK; PMID 15760905]
6. FOXP3 (Forkhead box protein P3) regulates transcription of CD48 [HTRIdb; PMID 20554955]
7. Binding partners, no direction known: BRIX1 [HPRD, SPIKE; PMID 16169070]; EEF1D [HPRD, SPIKE; PMID 16169070]

Intercellular roles and location: adhesion, cell adhesion, cell surface, cell surface ligand, extracellular, intracellular, ligand, plasma membrane, plasma membrane peripheral, plasma membrane transmembrane, secreted, transmembrane, transmembrane predicted